Text mining of the figure suggests these Homo sapiens genes: TLR4, MYD88, IRAK1, TRAF6, NLRP3, TAB2

Caption: Contribution of miRs/target genes involved in the innate immune and inflammatory response pathway in the kidney in Lagovirus europaeus infection. In the kidney, an increase in miR-223 during infection of both virus genotypes inhibits TLR4 (Spearman’s rank correlation Rho: −0.84, p = 0.002 for GI.1 and Spearman’s rank correlation Rho: −0.7, p = 0.02 for GI.2), IKKα (Spearman’s rank correlation Rho: −0.85, p = 0.0016 for GI.1 and Spearman’s rank correlation Rho: −0.92, p < 0.001 for GI.2) and NLRP3 (Spearman’s rank correlation Rho: −0.91, p < 0.001 for GI.1 and Spearman’s rank correlation Rho: −0.95, p < 0.001 for GI.2). Upregulation of miR-155 correlates negatively with MyD88 (Spearman’s rank correlation Rho: −0.75, p = 0.01 for GI.1 and Spearman’s rank correlation Rho: −0.92, p < 0.001 for GI.2) and p65 (Spearman’s rank correlation Rho: −0.8, p = 0.005 for GI.1 and Spearman’s rank correlation Rho: −0.98, p < 0.001 for GI.2), resulting in inhibition of expression. MiR-146a inhibits the IRAK1 (Spearman’s rank correlation Rho: −0.95, p < 0.001 for GI.1 and Spearman’s rank correlation Rho: −0.92, p < 0.001 for GI.2) and TRAF6 (Spearman’s rank correlation Rho: −0.92, p < 0.001 for GI.1 and Spearman’s rank correlation Rho: −0.92, p < 0.001 for GI.2) target genes
Paper: MicroRNAs Regulate the Expression of Genes Related to the Innate Immune and Inflammatory Response in Rabbits Infected with Lagovirus europaeus GI.1 and GI.2 Genotypes. Ewa Ostrycharz-Jasek, et al. Int J Mol Sci. 2024 Sep;25(17). PMC11394960, F9
Pathway figure: Contribution of miRs/target genes involved in the innate immune and inflammatory response pathway in the kidney in Lagovirus europaeus infection
